Organism: Homo sapiens

Regulation collected from pathway and interaction resources:
1. TSLP (Thymic stromal lymphopoietin) activates [this gene product] [CellCall, Guide2Pharma, HINT, HPRD, InnateDB, Kirouac2010, NetPath, Reactome, SIGNOR, Wang, connectomeDB2020; PMID 28368013, 11418668, 10881176, 10974032, 10570284, 18988627, 23331499, 29145629, 22915648, 26198769]
2. IL7R (Interleukin-7 receptor subunit alpha) activates [this gene product] [HINT, HPRD, NetPath, SignaLink3, Wang; PMID 28368013, 11418668, 10881176, 10974032, 23331499]
3. JAK2 (Tyrosine-protein kinase JAK2) acts on [this gene product] [HPRD, NetPath, PhosphoPoint; PMID 10872831]
4. Signalling regulators without a cited paper, each inhibits [this gene product]: CBL, CBLB, CBLC, PTPN6, SOCS1, SOCS2, SOCS3, SOCS4, SOCS5, SOCS7 [Wang]
5. Small molecules without a cited paper, each acts on [this gene product]: 5284616 [CancerDrugsDB]

Intercellular roles and location: cell surface, extracellular, intracellular, ligand, plasma membrane, plasma membrane transmembrane, receptor, secreted, transmembrane, transmembrane predicted
NetPath pathways: Thymic stromal lymphopoietin (TSLP)
SignaLink pathways: JAK/STAT

Target: CRLF2
Identifier: Q9HC73
Protein name: Cytokine receptor-like factor 2